Aderbasib (USAN/INN)
KEGG drug D09320

[Properties]
- Formula: C21H28N4O5
- Exact mass: 416.2060
- Mol weight: 416.47

[Efficacy]
- Antineoplastic, ADAM metallopeptidase inhibitor

[Targets]
- ADAM10
- ADAM17

[Pathways of the targets]
- Notch signaling pathway (hsa04330)

[Classification]
- Target-based classification of drugs > Peptidases and inhibitors > Metallo peptidases > Family M12 > ADAM10
- Target-based classification of drugs > Peptidases and inhibitors > Metallo peptidases > Family M12 > ADAM17

[Comment]
- ADMA (A Disintegrin And Metalloproteinase) inhibitor

[Cross-references]
- CAS: 791828-58-5
- PubChem: 96026000
- LigandBox: D09320
